Organism: Mus musculus
Source: miRTarBase
Content: experimentally tested microRNA to target interactions; genes are those of the organism named

Weak evidence from HITS-CLIP聽, PMID 24038734 (2):
- Ddit4 (DNA-damage-inducible transcript 4)
- Unc5b (unc-5 netrin receptor B)

microRNA: hsa-miR-181b-5p
